Reaction: Tyrosyl-Aspartyl-Arginine [side 1] = Tyrosyl-Aspartyl-Arginine [side 2]
Mass and charge balanced. Transport between compartments.

The same reaction in each source database:
- BiGG: Tyrosyl-Aspartyl-Arginine [model boundary] = Tyrosyl-Aspartyl-Arginine [extracellular]

Names: Exchange of TyrAspArg

Source identifiers: BiGG EX_tyrasparg_e
MetaNetX MNXR157200
